Pathway figure: Proteomic Profiling of Rabbit Embryonic Stem Cells Derived from Parthenotes and Fertilized Embryos
Paper: Proteomic Profiling of Rabbit Embryonic Stem Cells Derived from Parthenotes and Fertilized Embryos. Payungsuk Intawicha, et al. PLoS One. 2013;8(7):e67772. PMC3701598, Figure 10
Possible Homo sapiens genes, matched automatically to the figure's text: TUBA1C, ACTA2, ACTG2, TRAP1, HSP90AB1, TUBB1, ACTA1, HSPD1, TUBB4A, TUBB4B, HSP90B1, CFL2, TUBB6, TUBB2B, TUBA4A, TUBA3E, TUBG2, DSTN, TUBAL3, ACTB, ACTC1, STAT3, TUBB, TUBA1B, TUBB3, TUBA3D, ACTG1, JAK1, TUBA3C, TUBB2A, NANOG, CFL1, TYK2, POU5F1, TUBA8, TUBG1, TUBA1A, TUBE1, LIF, JAK2, JAK3, TUBD1

Caption: (1) In the present study, proteins identified are mainly involved in biological functions of energy and metabolic pathways, cell growth and maintenance, signal transduction and protein metabolism. We hypothesize that the selected six proteins are associated with structural constituents of the cytoskeleton, catalytic activity, molecular chaperones, and heat shock proteins (HSP60, HSP70, and HSP90) which were all found expressed in many cell types. (2) Alpha-tubulin, and TCP-1α were expressed with higher expression levels in both rES than in fibroblasts. It is likely that these proteins may play an active role in cell proliferation and/or as regulative proteins for the cytoskeleton rES cells. (3) Peroxiredoxin 1 functions to serve as reactive oxygen species (ROS) detoxifiers to protect cytoplasm from internal and external environmental stresses. (4) HSP60 may bind some pluripotency proteins (e.g. Oct4 and Nanog) or genes (c-myc and Stat3) that are associated with stress tolerance and/or maintenance of stemness in ES cells. (5) On the other hand, HSP90 hydrolyzes ATP and forms a stable complex with HSP70 and HSP70/HSP90/organizing protein (HOP), which is a 60 kDa co-chaperone that binds and regulates the activity of chaperones related to the LIF/STAT signaling pathway. It has also been reported that HOP down-regulates soluble phosphotyrosine, leading to an extranuclear accumulation of STAT3 in LIF/STAT pathway, which ultimately reduced Nanog mRNA levels and lost the ability of ES cells to form embryoid bodies. (6) Some other molecules, such as peroxiredoxin 2, cytoplasmic linker 2 and cofilin-1, are actively expressed in rabbit ES cells. Peroxiredoxin 2 may play an antioxidant protective role in ES cells. Cytoplasmic linker 2 has been reported as a microtubule plus-end tracking protein that maintains microtubule dynamics by nucleation of non-centrosomal microtubules originated from the trans-Golgi network (TGN). Cofilin-1 is a membrane receptor for estrogen to regulate the mobility of ES cells. The corresponding groups (, , , ) of the mentioned proteins were also listed.
